N-formyl-L-glutamate (cpd24605) in ModelSEED biochemistry

formula C6H7NO5, charge -2, mass 175.0; SMILES O=CN[C@@H](CCC(=O)[O-])C(=O)[O-]; InChIKey ADZLWSMFHHHOBV-BYPYZUCNSA-L

MetaCyc CPD-600; BiGG Nforglu

Formed in:
- H2O + N-Formimino-L-glutamate => NH3 + N-formyl-L-glutamate (rxn19728, EC 3.5.3.13)
- L-Glutamate + N5-Formyl-THF-Glu-N <=> H+ + N-formyl-L-glutamate + THF-GLU-N (rxn60562)
Consumed in:
- H2O + N-formyl-L-glutamate => L-Glutamate + Formate (rxn20235, EC 3.5.1.68)